MNXR157661: Galactolipid galactosyltransferase(16:1(9Z)/16:0)

Reaction: 1,2-Diacyl-sn-glycerol(20:5(5Z,8Z,11Z,14Z,17Z)/16:2(9Z,12Z)) + Digalactosyl-diacylglycerol(16:1(9Z)/16:0) = 1,2-Diacyl-3-O-galactosyl-sn-glycerol(16:1(9Z)/16:0) + 1,2-Diacyl-3-O-galactosyl-sn-glycerol(20:5(5Z,8Z,11Z,14Z,17Z)/16:2(9Z,12Z))
Not balanced or not checked.
Compounds:
- 1,2-Diacyl-sn-glycerol(20:5(5Z,8Z,11Z,14Z,17Z)/16:2(9Z,12Z)) (MNXM1091565; biggM:12dgr205n3162n4)
- Digalactosyl-diacylglycerol(16:1(9Z)/16:0) (MNXM1092839; biggM:dgdg1619Z160)
- 1,2-Diacyl-3-O-galactosyl-sn-glycerol(16:1(9Z)/16:0) (MNXM1093366; biggM:mgdg1619Z160)
- 1,2-Diacyl-3-O-galactosyl-sn-glycerol(20:5(5Z,8Z,11Z,14Z,17Z)/16:2(9Z,12Z)) (MNXM1093379; biggM:mgdg205n3162n4)

The same reaction in each source database:
- BiGG GGGT_HDE_PALM_12_h (Galactolipid galactosyltransferase(16:1(9Z)/16:0)): Digalactosyl-diacylglycerol(16:1(9Z)/16:0) + 1,2-Diacyl-sn-glycerol(20:5(5Z,8Z,11Z,14Z,17Z)/16:2(9Z,12Z)) = 1,2-Diacyl-3-O-galactosyl-sn-glycerol(16:1(9Z)/16:0) + 1,2-Diacyl-3-O-galactosyl-sn-glycerol(20:5(5Z,8Z,11Z,14Z,17Z)/16:2(9Z,12Z))
